Pelger-Huet anomaly
KEGG disease H00234
Category: Hematologic disease

Pelger-Huet anomaly (PHA) is an autosomal dominant disorder characterized by abnormal nuclear shape and chromatin organization in blood granulocytes with skeletal abnormalities.

Genes
  LBR (lamin B receptor)

Pathways
  Cytoskeleton in muscle cells (hsa04820)
  Steroid biosynthesis (hsa00100)

Networks
  Cytoskeleton in muscle cells (nt06539)

Classification
  Human diseases in ICD-11 classification > 04 Diseases of the immune system > Immune system disorders involving white cell lineages > 4B0Y  Other specified immune system disorders involving white cell lineages
  Pathway-based classification of diseases > Cellular process > nt06539  Cytoskeleton in muscle cells

Cross-references
  ICD-11: 4B0Y
  MeSH: D010381
  OMIM: 169400

References
  Worman HJ and Bonne G. "Laminopathies": a wide spectrum of human diseases. Exp Cell Res 313:2121-33 (2007) doi:10.1016/j.yexcr.2007.03.028
  Hoffmann K et al. The granulocyte nucleus and lamin B receptor: avoiding the ovoid. Chromosoma 116:227-35 (2007) doi:10.1007/s00412-007-0094-8
  Oosterwijk JC et al. Congenital abnormalities reported in Pelger-Huet homozygosity as compared to Greenberg/HEM dysplasia: highly variable expression of allelic phenotypes. J Med Genet 40:937-41 (2003) doi:10.1136/jmg.40.12.937
